RHEA:84607: (6Z,9Z)-dodecadienoyl-CoA + oxidized [electron-transfer flavoprotein] + H(+) = (2E,6Z,9Z)-dodecatrienoyl-CoA + reduced [electron-transfer flavoprotein]

Left side:
- (6Z,9Z)-dodecadienoyl-CoA [(6Z,9Z)-dodecadienoyl-CoA(4−)]: CHEBI:233810; formula C33H50N7O17P3S, charge -4; SMILES CC/C=C\C/C=C\CCCCC(=O)SCCNC(=O)CCNC(=O)[C@H](O)C(C)(C)COP(=O)([O-])OP(=O)([O-])OC[C@H]1O[C@@H](n2cnc3c(N)ncnc32)[C@H](O)[C@@H]1OP(=O)([O-])[O-]
- oxidized [electron-transfer flavoprotein]: GENERIC:10685; reactive part FAD (CHEBI:57692)
- H(+) [hydron]: CHEBI:15378; formula H, charge 1; SMILES [H+]
Right side:
- (2E,6Z,9Z)-dodecatrienoyl-CoA [(2E,6Z,9Z)-dodecatrienoyl-CoA(4−)]: CHEBI:233847; formula C33H48N7O17P3S, charge -4; SMILES CC/C=C\C/C=C\CC/C=C/C(=O)SCCNC(=O)CCNC(=O)[C@H](O)C(C)(C)COP(=O)([O-])OP(=O)([O-])OC[C@H]1O[C@@H](n2cnc3c(N)ncnc32)[C@H](O)[C@@H]1OP(=O)([O-])[O-]
- reduced [electron-transfer flavoprotein]: GENERIC:10686; reactive part FADH2 (CHEBI:58307)
Reaction SMILES (left to right): CC/C=C\C/C=C\CCCCC(=O)SCCNC(=O)CCNC(=O)[C@H](O)C(C)(C)COP(=O)([O-])OP(=O)([O-])OC[C@H]1O[C@@H](N2C=NC3=C2N=CN=C3N)[C@H](O)[C@@H]1OP(=O)([O-])[O-].CC1=CC2=C(C=C1C)N(C[C@H](O)[C@H](O)[C@H](O)COP(=O)([O-])OP(=O)([O-])OC[C@H]1O[C@@H](N3C=NC4=C3N=CN=C4N)[C@H](O)[C@@H]1O)C1=NC(=O)[N-]C(=O)C1=N2.[H+]>>CC/C=C\C/C=C\CC/C=C/C(=O)SCCNC(=O)CCNC(=O)[C@H](O)C(C)(C)COP(=O)([O-])OP(=O)([O-])OC[C@H]1O[C@@H](N2C=NC3=C2N=CN=C3N)[C@H](O)[C@@H]1OP(=O)([O-])[O-].CC1=CC2=C(C=C1C)N(C[C@H](O)[C@H](O)[C@H](O)COP(=O)([O-])OP(=O)([O-])OC[C@H]1O[C@@H](N3C=NC4=C3N=CN=C4N)[C@H](O)[C@@H]1O)C1=C(N2)C(=O)NC(=O)N1
Status: preliminary, chemically balanced.
Gene Ontology function: GO:0070991 medium-chain fatty acyl-CoA dehydrogenase activity
Comment: Inferred from experimental evidence in parent RHEA:14477.
Specific form of: a medium-chain 2,3-saturated fatty acyl-CoA + oxidized [electron-transfer flavoprotein] + H(+) = a medium-chain (2E)-enoyl-CoA + reduced [electron-transfer flavoprotein] (RHEA:14477)

Enzymes curated in Swiss-Prot (13 proteins, 6 organisms):
- Bos taurus (Bovine): ACADVL, Very long-chain specific acyl-CoA dehydrogenase, mitochondrial (P48818; physiological direction left-to-right; by similarity)
- Homo sapiens (Human): ACADL, Long-chain specific acyl-CoA dehydrogenase, mitochondrial (P28330; physiological direction left-to-right; curator inference; PMID:17564966); ACADVL, Very long-chain acyl-CoA dehydrogenase, mitochondrial (P49748; physiological direction left-to-right; curator inference; PMID:17564966); ACAD9, Complex I assembly factor ACAD9, mitochondrial (Q9H845; physiological direction left-to-right; curator inference; PMID:16020546, PMID:17564966)
- Macaca fascicularis (Crab-eating macaque) (Cynomolgus monkey): ACADL, Long-chain specific acyl-CoA dehydrogenase, mitochondrial (Q60HI0; physiological direction left-to-right; by similarity); ACADVL, Very long-chain specific acyl-CoA dehydrogenase, mitochondrial (Q8HXY7; physiological direction left-to-right; by similarity)
- Mus musculus (Mouse): Acadvl, Very long-chain specific acyl-CoA dehydrogenase, mitochondrial (P50544; physiological direction left-to-right; by similarity); Acadl, Long-chain specific acyl-CoA dehydrogenase, mitochondrial (P51174; physiological direction left-to-right; by similarity); Acad9, Complex I assembly factor ACAD9, mitochondrial (Q8JZN5; physiological direction left-to-right; by similarity)
- Rattus norvegicus (Rat): Acad9, Complex I assembly factor ACAD9, mitochondrial (B1WC61; physiological direction left-to-right; by similarity); Acadl, Long-chain specific acyl-CoA dehydrogenase, mitochondrial (P15650; physiological direction left-to-right; by similarity); Acadvl, Very long-chain specific acyl-CoA dehydrogenase, mitochondrial (P45953; physiological direction left-to-right; by similarity)
- Sus scrofa (Pig): ACADL, Long-chain specific acyl-CoA dehydrogenase, mitochondrial (P79274; physiological direction left-to-right; by similarity)

Literature: PMID:26474213
